Cevimeline M3 Salivary Gland Smooth Muscle Contraction Action Pathway (SMP0126681, PW128285)

Organism: Homo sapiens
Category: Metabolite Pathway / Drug Action

Description:
Cevimeline is a muscarinic agonist with parasympathomimetic activities that is used for the symptomatic treatment of dry mouth in patients with Sjögren's Syndrome. It can be found under the brand name Evoxac. Cevimeline is a parasympathomimetic agent that act as an agonist at the muscarinic acetylcholine receptors M1 and M3. Muscarinic agonists such as cevimeline bind and activate the muscarinic M1 and M3 receptors. The M1 receptors are common in secretory glands (exocrine glands such as salivary and sweat glands), and their activation results in an increase in secretion from the secretory glands. The M3 receptors are found on smooth muscles and in many glands which help to stimulate secretion in salivary glands, and their activation generally results in smooth muscle contraction and increased glandular secretions. Therefore, as saliva excretion is increased, the symptoms of dry mouth are relieved. Salivary secretion is largely dependent upon the activation of acinar cell fluid transport, achieved through intracellular formation of inositol triphosphate and elevated calcium concentration and activation of ion transporting proteins. Sustained salivary secretion requires influx of extracellular calcium across the plasma membrane of acinar cells, which is referred to as store-operated calcium entry. Possible side effects of using Civimeline may include bladder pain, body aches, and difficulty breathing.

Proteins:
Inositol 1,4,5-trisphosphate receptor type 1 (ITPR1, Q14643); Protein kinase C alpha type (PRKCA, P17252); Voltage-dependent P/Q-type calcium channel subunit alpha-1A (CACNA1A, O00555); Voltage-dependent L-type calcium channel subunit beta-1 (CACNB1, Q02641); Voltage-dependent calcium channel subunit alpha-2/delta-2 (CACNA2D2, Q9NY47); Myosin light chain kinase, smooth muscle (MYLK, Q15746); Muscarinic acetylcholine receptor M3 (CHRM3, P20309); Myosin light chain 3 (MYL3, P08590); Calmodulin-1 (CALM1, P0DP23); Serine/threonine-protein phosphatase PP1-beta catalytic subunit (PPP1CB, P62140); Phospholipase; Calmodulin; Kinase

Genes in the diagram:
GNAQ, PLCB1

Compounds and other labels in the diagram:
Activation; Calcium; Cevimeline; diacylglycerol; Inositol 1,4,5-trisphosphate; Magnesium; Manganese; Phosphatidylinositol 4,5-bisphosphate; Protein

References:
PMID 29126136, PMID 15234277, PMID 6385987, PMID 7925473, PMID 12508121, PMID 3417683, PMID 3357795, PMID 2789520, PMID 11118617, PMID 10760467, PMID 9628581, PMID 10198165, PMID 8575746, PMID 9160829, PMID 7945203